KDM1A acetylation by KAT8 inhibits epithelial to mesenchymal transition (Human).
GO-CAM causal activity model. Organism: Homo sapiens.

Activities in causal order:
1. protein-lysine-acetyltransferase activity, enabled by KAT8 [direct assay: PMID 27292636]
   input: KDM1A [PMID 27292636]
   occurs in: nucleus [PMID 31794431]
   part of: negative regulation of epithelial to mesenchymal transition [PMID 27292636]
   directly negatively regulates (-) step 2 (KDM1A histone H3K4 demethylase activity) [direct assay: PMID 27292636]

2. histone H3K4 demethylase activity, enabled by KDM1A [direct assay: PMID 15620353, PMID 27292636]
   occurs in: chromatin [PMID 27292636]
   part of: positive regulation of epithelial to mesenchymal transition [PMID 27292636]
   directly positively regulates (+) step 3 (SNAI1 DNA-binding transcription repressor activity, RNA polymerase II-specific) [direct assay: PMID 15620353, PMID 27292636]

3. DNA-binding transcription repressor activity, RNA polymerase II-specific, enabled by SNAI1 [direct assay: PMID 11912130, PMID 20562920]
   occurs in: nucleus [PMID 15448698, PMID 19955572, PMID 23288509]
   part of: epithelial to mesenchymal transition [PMID 16096638]

Gene products: KAT8, KDM1A, SNAI1